EC 2.2.1.1: transketolase (BRENDA) (part 2 of 11)
Reaction: sedoheptulose 7-phosphate + D-glyceraldehyde 3-phosphate = D-ribose 5-phosphate + D-xylulose 5-phosphate

Protein (continued):
- tktA (Q1WQU8); Ligilactobacillus salivarius, Ligilactobacillus salivarius UCC118 [Horsham 2010, Lukacik 2015]
- TKTL1 (P51854); Homo sapiens [Voelker 2008, Kohrenhagen 2008, Chen 2009]
- TKTL1 (P51854), TKTL2 (Q9H0I9); Homo sapiens [Zhang 2008]

Reaction and mechanism:
- sedoheptulose 7-phosphate + D-glyceraldehyde 3-phosphate = D-ribose 5-phosphate + D-xylulose 5-phosphate (donor substrate, but not acceptor substrate, enhances affinity of cofactor to apoenzyme to a different degree for the two active centers, resulting in a negative cooperativity for cofactor binding. Reaction intermediate is a 2-(alpha,beta-dihydroxyethyl)-thiamine diphosphate, which exhibits a higher affinity for the enzyme than thiamine diphosphate); Saccharomyces cerevisiae [Esakova 2004]
- sedoheptulose 7-phosphate + D-glyceraldehyde 3-phosphate = D-ribose 5-phosphate + D-xylulose 5-phosphate (equilibrium binding constants, first order rates of binding of cofactor); Cereibacter sphaeroides [Bobst 2004]
- sedoheptulose 7-phosphate + D-glyceraldehyde 3-phosphate = D-ribose 5-phosphate + D-xylulose 5-phosphate (formation of the central 1,2-dihydroxyethyl-thiamine diphosphate carbanion-enamine intermediate is thermodynamically favored with increasing carbon chain length of the donor ketose substrate); Homo sapiens [Mitschke 2010]
- sedoheptulose 7-phosphate + D-glyceraldehyde 3-phosphate = D-ribose 5-phosphate + D-xylulose 5-phosphate H103 stabilizes reaction intermediate, kinetics; Saccharomyces cerevisiae [Selivanov 2004]
- sedoheptulose 7-phosphate + D-glyceraldehyde 3-phosphate = D-ribose 5-phosphate + D-xylulose 5-phosphate negative cooperativity between apoenzyme and thiamine diphosphate in presence of Ca2+ or Mg2+, caused by increase in the rate of conformational transfer after the thiamine diphosphate binding completion in both active centers, kinetic analysis; Saccharomyces cerevisiae [Selivanov 2003]

Natural substrates and products:
- the enzyme shows a broad substrate specificity with D-xylulose 5-phosphate, D-fructose 6-phosphate, erythrulose 4-phosphate, and sedoheptulose 7-phosphate as typical donor substrates as well as D-ribose 5-phosphate, glyceraldehyde 3-phosphate, and D-erythrose 4-phosphate as typical acceptor substrates; Saccharomyces cerevisiae [Kochetov 2014]
- D-erythrose 4-phosphate + D-xylulose 5-phosphate <=> ?; Salmonella enterica subsp. enterica serovar Typhimurium, Salmonella enterica subsp. enterica serovar Typhimurium ATCC 14028s [Shaw 2018]
- D-erythrose 4-phosphate + D-xylulose 5-phosphate <=> D-fructose 6-phosphate + D-glyceraldehyde 3-phosphate; Homo sapiens [Prejano 2019]
- D-fructose 6-phosphate + D-glyceraldehyde 3-phosphate -> D-erythrose 4-phosphate + D-xylulose 5-phosphate; Bacillus methanolicus, Bacillus methanolicus MGA3 [Markert 2014]
- D-fructose 6-phosphate + D-glyceraldehyde 3-phosphate -> erythrose 4-phosphate + D-xylulose 5-phosphate; Arabidopsis thaliana, Saccharum officinarum [Khozaei 2015, Kalhori 2013]
- D-fructose 6-phosphate + D-glyceraldehyde 3-phosphate <=> D-erythrose 4-phosphate + D-xylulose 5-phosphate; Saccharomyces cerevisiae, Homo sapiens [Kochetov 2014, Prejano 2019]
- D-ribose 5-phosphate + D-xylulose 5-phosphate -> sedoheptulose 7-phosphate + D-glyceraldehyde 3-phosphate; Bacillus methanolicus, Bacillus methanolicus MGA3, Geobacillus stearothermophilus, Homo sapiens, Escherichia coli, Escherichia coli AV139, Cucumis sativus [Markert 2014, Ali 2015, Sheng 2013, Vimala 2016, Bi 2013]
- D-ribose 5-phosphate + D-xylulose 5-phosphate <=> sedoheptulose 7-phosphate + D-glyceraldehyde 3-phosphate; Saccharomyces cerevisiae, Salmonella enterica subsp. enterica serovar Typhimurium, Salmonella enterica subsp. enterica serovar Typhimurium ATCC 14028s, Homo sapiens, Scheffersomyces stipitis, Arabidopsis thaliana [Solovjeva 2018, Shaw 2018, Mesquita 2015, Hsu 2016, Zhao 2018]
- D-xylulose 5-phosphate + D-ribose 5-phosphate -> ?; Saccharomyces cerevisiae [Solovjeva 2016]
- D-xylulose 5-phosphate + D-ribose 5-phosphate -> sedoheptulose 7-phosphate + D-glyceraldehyde 3-phosphate; Escherichia coli [Sprenger 1995]
- D-xylulose 5-phosphate + D-ribose 5-phosphate -> sedoheptulose 7-phosphate + D-glyceraldehyde 3-phosphate (pathway in non-oxidative sequence of pentose cycle); Saccharomyces cerevisiae, Spinacia oleracea [Demuynck 1990]
- D-xylulose 5-phosphate + D-ribose 5-phosphate -> sedoheptulose 7-phosphate + D-glyceraldehyde 3-phosphate (ping pong bi bi mechanism); Escherichia coli [Gyamerah 1997]
- D-xylulose 5-phosphate + D-ribose 5-phosphate <=> sedoheptulose 7-phosphate + D-glyceraldehyde 3-phosphate; Alcaligenes faecalis, Rattus norvegicus, Spinacia oleracea, Saccharomyces cerevisiae, Cyberlindnera jadinii, Triticum aestivum, Sus scrofa, Homo sapiens, Oryctolagus cuniculus [Domagk 1965, Horecker 1956, De La Haba 1955, Klein 1977, Kochetov 1975, Egan 1981, Murphy 1982, Kochetov 1982b, Mocali 1989, Warnock 1982, Paoletti 1986, Paoletti 1983, Schellenberg 1982, Masri 1988]
- D-xylulose 5-phosphate + D-ribose 5-phosphate <=> sedoheptulose 7-phosphate + D-glyceraldehyde 3-phosphate (ubiquitous enzyme, involved in carbohydrate and nucleic acid metabolism, bacterial pentose biosynthesis, microbial shikimic acid biosynthesis, formaldehyde metabolism); Saccharomyces pastorianus, Cyberlindnera jadinii, Saccharomyces cerevisiae, Oryctolagus cuniculus, Spinacia oleracea, Lactiplantibacillus pentosus [Racker 1961]
- D-xylulose-5-phosphate + D-ribose-5-phosphate -> ?; Geobacillus stearothermophilus [Abdoul-Zabar 2013]
- fructose 6-phosphate + D-glyceraldehyde 3-phosphate <=> D-erythrose 4-phosphate + D-xylulose 5-phosphate; Geobacillus stearothermophilus [Saravanan 2017]
- glyceraldehyde 3-phosphate + D-glyceraldehyde 3-phosphate <=> D-xylulose 5-phosphate + D-xylulose 5-phosphate; Saccharomyces cerevisiae [Kochetov 2014]
- sedoheptulose 7-phosphate + D-glyceraldehyde 3-phosphate -> D-ribose 5-phosphate + D-xylulose 5-phosphate; Saccharomyces cerevisiae, Arabidopsis thaliana, Homo sapiens, Moniliella megachiliensis, Moniliella megachiliensis SN-124A, Chlamydomonas reinhardtii, Chromobacterium violaceum, Neoporphyra haitanensis, Escherichia coli, Craterostigma plantagineum [Solovjeva 2016, Khozaei 2015, Xu 2016, Iwata 2017, Pasquini 2017, Henriquez 2020, Shi 2019, Klaus 2017, Zhang 2016, Huo 2018, Affaticati 2016]
- sedoheptulose 7-phosphate + D-glyceraldehyde 3-phosphate <=> D-ribose 5-phosphate + D-xylulose 5-phosphate; Saccharomyces cerevisiae, Geobacillus stearothermophilus, Escherichia coli, Salmonella enterica subsp. enterica serovar Typhimurium, Salmonella enterica subsp. enterica serovar Typhimurium ATCC 14028s, Cucumis sativus, Scheffersomyces stipitis [Kochetov 2014, Solovjeva 2018, Zhou 2017, Baierl 2018, Subrizi 2016, Saravanan 2017, Shaw 2018, Bi 2019, Hsu 2016]

Substrates and products:
- D-arabinose 5-phosphate; Rattus norvegicus [Paoletti 1983]
- isoform TktA is responsible for more than 88% of the transketolase activity in wild type cells; Salmonella enterica subsp. enterica serovar Typhimurium, Salmonella enterica subsp. enterica serovar Typhimurium ATCC 14028s [Shaw 2018]
- low cost, rapid colorimetric transketolase assay, able to detect value above 8% bioconversion using non-alpha-hydroxylated aldehydes as acceptor substrates. The assay is significantly faster and more convenient to use than HPLC and can be used with a range of aliphatic and aromatic aldehydes. In addition, analysis of the alpha,alpha'-dihydroxyketone produced in the bioconversion can be quantified using this assay system with high-throughput. Furthermore, this method has the potential to be used to screen other chemical reactions or bioconversions leading to the formation of products possessing a 2-hydroxyketone motif; Escherichia coli [Smith 2006]
- no acceptors are D-ribose, formaldehyde, acetaldehyde, glucose 6-phosphate; Saccharomyces cerevisiae [De La Haba 1955]
- no acceptors with D-xylulose 5-phosphate as donor substrate: glucose 6-phosphate; Homo sapiens, Rattus norvegicus [Mocali 1989, Paoletti 1983]
- the enzyme interacts with the Atg1 kinase complex; Homo sapiens [Mesquita 2015]
- the wild type enzyme shows no activity with 3-formylbenzoic acid, 4-formylbenzoic acid and 3-hydroxybenzaldehyde; Escherichia coli [Affaticati 2016]
- transketolase reaction is irreversible when hydroxypyruvate is used as a donor substrate; Saccharomyces cerevisiae [Ospanov 2007b]
- 2 D-xylulose 5-phosphate -> glyceraldehyde 3-phosphate + glycolaldehyde (reversible single substrate reaction, about 6% of the double-substrate reaction rate); Homo sapiens [Meshalkina 2010]
- 2 hydroxypyruvate => 2 glyoxylic acid + erythrulose; Saccharomyces cerevisiae [Solovjeva 2018]
- 2 propanal + 2 lithium beta-hydroxypyruvate <=> (3S)-1,3-dihydroxypentan-2-one + (3R)-1,3-dihydroxypentan-2-one + 2 CO2 + 2 Li+ (use of lithium beta-hydroxypyruvate as a donor renders the reaction irreversible; product: wild-type, 58% enantiomeric excess for 3S-product); Escherichia coli [Smith 2008]
- 2 propanal + 2 lithium beta-hydroxypyruvate => (3S)-1,3-dihydroxypentan-2-one + (3R)-1,3-dihydroxypentan-2-one + 2 CO2 + 2 Li+; Geobacillus stearothermophilus [Zhou 2017]
- 2 pyruvate -> erythrulose; Escherichia coli [Yu 2020]
- 2-deoxy-D-erythrose 4-phosphate + ? -> ?; Saccharomyces cerevisiae [Nilsson 1998]
- 2-deoxy-D-ribose 5-phosphate + ? -> ?; Saccharomyces cerevisiae [Nilsson 1998]
- 2-methoxyethanal + glycolaldehyde -> (3S)-1,3-dihydroxy-4-methoxybutan-2-one; Geobacillus stearothermophilus [Yi 2015]
- 2-phenylethanal + hydroxypyruvate => (S)-1,3-dihydroxy-4-phenylbutan-2-one + CO2; Geobacillus stearothermophilus [Saravanan 2017]
- 3-formylbenzoic acid + hydroxypyruvate -> 3-(1,3-dihydroxy-2-oxopropyl)benzoic acid + CO2; Escherichia coli [Payongsri 2015]
- 3-formylbenzoic acid + pyruvate -> 3-(2-oxopropanoyl)benzoate + CO2; Escherichia coli [Yu 2020]
- 3-formylbenzoic acid + pyruvate => 3-(2-oxopropanoyl)benzoic acid + CO2; Escherichia coli [Yu 2020]
- 3-hydroxybenzaldehyde + hydroxypyruvate -> 1,3-dihydroxy-1-(3-hydroxyphenyl)propan-2-one + CO2; Escherichia coli [Payongsri 2015]
- 3-hydroxypyruvate + n-pentanal => 1,3-dihydroxy-2-heptanone + CO2 (3% yield after 1 h (92% (S)), 12% yield after 3 h (87% (S))); Escherichia coli [Baierl 2018]
- 3-hydroxypyruvate + propanal => 1,3-dihydroxy-2-pentanone + CO2 (12% yield after 1 h (57% (S)), 32% yield after 3 h (53% (S))); Escherichia coli [Baierl 2018]
- 3-phenylpropanal + hydroxypyruvate => (S)-1,3-dihydroxy-5-phenylpentan-2-one + CO2; Geobacillus stearothermophilus [Saravanan 2017]
- 4-formylbenzoic acid + hydroxypyruvate -> 4-(1,3-dihydroxy-2-oxopropyl)benzoic acid + CO2; Escherichia coli [Payongsri 2015]
- benzaldehyde + hydroxypyruvate => (R)-1,3-dihydroxy-1-phenylpropan-2-one + CO2 (the wild type enzyme shows very little activity against benzaldehyde); Geobacillus stearothermophilus [Saravanan 2017]
- beta-hydroxypyruvate + ? -> ?; Saccharomyces cerevisiae [Meshalkina 2008]
- beta-hydroxypyruvate + glycolaldehyde -> L-erythrulose + CO2; synthetic construct, Escherichia coli [Chen 2007, Martinez-Torres 2007, Sayar 2009a, Sayar 2009b]
- butanal + glycolaldehyde -> (3S)-1,3-dihydroxyhexan-2-one; Geobacillus stearothermophilus [Yi 2015]
- butanal + hydroxypyruvate -> 1,3-dihydroxyhexan-2-one + CO2; Geobacillus stearothermophilus [Abdoul-Zabar 2013]
- butyraldehyde + hydroxypyruvate -> ? + CO2; Geobacillus stearothermophilus [Abdoul-Zabar 2013]
- D-arabinose 5-phosphate + ? -> ?; Saccharomyces cerevisiae [Nilsson 1998]
- D-erythrose + ? -> ?; Escherichia coli [Sprenger 1995]
- D-erythrose 4-phosphate + ? -> ?; Saccharomyces cerevisiae, Escherichia coli, Homo sapiens [Nilsson 1998, Sprenger 1995, Schenk 1998]
- D-erythrose 4-phosphate + D-xylulose 5-phosphate <=> D-fructose 6-phosphate + D-glyceraldehyde 3-phosphate; Escherichia coli, Scheffersomyces stipitis [Baierl 2018, Hsu 2016]
- D-fructose 6-phosphate + D-glyceraldehyde 3-phosphate -> D-erythrose 4-phosphate + D-xylulose 5-phosphate; Leishmania mexicana [Naula 2008]
- D-fructose 6-phosphate + D-glyceraldehyde 3-phosphate <=> D-erythrose 4-phosphate + D-xylulose 5-phosphate; Scheffersomyces stipitis [Hsu 2016]
- D-fructose 6-phosphate + D-ribose 5-phosphate -> ?; Saccharomyces cerevisiae, Rattus norvegicus, Oryctolagus cuniculus [De La Haba 1955, Paoletti 1983, Masri 1988]
- D-fructose 6-phosphate + D-ribose 5-phosphate -> ? (40% as effective as D-xylulose 5-phosphate); Homo sapiens [Mocali 1989]
- D-fructose 6-phosphate + D-ribose 5-phosphate -> D-erythrose 4-phosphate + sedoheptulose 7-phosphate; Escherichia coli [Asztalos 2007]
- D-fructose 6-phosphate + Fe(CN)3- -> glycolic acid + D-erythrose 4-phosphate + Fe(CN)64- + H+; Saccharomyces cerevisiae, Homo sapiens, Mycobacterium tuberculosis, Mycobacterium tuberculosis H37Rv [Kochetov 1982a, Meshalkina 2011, Fullam 2012]
- D-glucose 6-phosphate + D-fructose-6-phosphate reaction catalyzed by transketolase 7 and 10, but not transketolase 3; products: octulose 8-phosphate +; Craterostigma plantagineum [Zhang 2016]
- D-glucose 6-phosphate + hydroxypyruvate -> 2-D-glycero-D-ido-octulose phosphate + ? (reaction is catalyzed by either isoform Tkt7 or isoform Tkt10 or both); Craterostigma plantagineum [Willige 2009]
- D-glyceraldehyde + hydroxypyruvate -> D-ribulose + ?; Geobacillus stearothermophilus [Abdoul Zabar 2015]
- D-glyceraldehyde + hydroxypyruvate -> D-xylulose + CO2; Geobacillus stearothermophilus [Abdoul-Zabar 2013]
- D-glyceraldehyde 3-phosphate + D-fructose 6-phosphate -> D-erythrose 4-phosphate + D-xylulose 5-phosphate; Escherichia coli [Harinarayanan 2008]
- D-lactaldehyde + hydroxypyruvate -> 5-deoxy-D-ribulose + ?; Geobacillus stearothermophilus [Abdoul Zabar 2015]
- D-ribose + ? -> ?; Spinacia oleracea [Schenk 1998]
- D-ribose + hydroxypyruvate -> ? + CO2; Geobacillus stearothermophilus [Abdoul-Zabar 2013]
- D-ribose 5-phosphate + 2,3-dihydroxy-4-O-(2'-oxo-benzopyran-7'-yl)-D-threose -> ? (fluorogenic substrate as probe for measuring wild-type or altered transketolase activity from variants with improved or new properties acquired by random mutagenesis); Saccharomyces cerevisiae [Sevestre 2006]
- D-ribose 5-phosphate + 7'-(2,3,5-trihydroxy-4-oxo-pentyl)oxycoumarin -> ? (fluorogenic substrate as probe for measuring wild-type or altered transketolase activity from variants with improved or new properties acquired by random mutagenesis); Saccharomyces cerevisiae [Sevestre 2006]
- D-ribose 5-phosphate + 7-(2',3',5'-trihydroxy-4'-oxo-pentyl)oxycoumarine -> ? (fluorogenic substrate as probe for measuring wild-type or altered transketolase activity from variants with improved or new properties acquired by random mutagenesis); Saccharomyces cerevisiae [Sevestre 2006]
- D-ribose 5-phosphate + D-xylulose 5-phosphate -> sedoheptulose 7-phosphate + D-glyceraldehyde 3-phosphate; Mus musculus, Mycobacterium tuberculosis, Mycobacterium tuberculosis H37Rv [Blass 1982, Shcherbakova 2022]
- D-ribose-5-phosphate + L-erythrulose -> D-sedoheptulose 7-phosphate + glycolaldehyde; Escherichia coli [Klaus 2017]
- D-threose 4-phosphate + ? -> ?; Saccharomyces cerevisiae [Nilsson 1998]
- D-xylose + ? -> ?; Spinacia oleracea [Schenk 1998]
- D-xylulose 5-phosphate + D-erythrose 4-phosphate <=> D-fructose 6-phosphate + D-glyceraldehyde 3-phosphate; Rattus norvegicus, Spinacia oleracea, Triticum aestivum [Horecker 1956, Murphy 1982]
- D-xylulose 5-phosphate + D-erythrose 4-phosphate <=> D-fructose 6-phosphate + D-glyceraldehyde 3-phosphate (best acceptor with D-xylulose 5-phosphate as donor); Homo sapiens [Mocali 1989]
- D-xylulose 5-phosphate + D-ribose 5-phosphate -> sedoheptulose 7-phosphate + D-glyceraldehyde 3-phosphate; Saccharomyces cerevisiae, Cereibacter sphaeroides, Leishmania mexicana, Escherichia coli, Homo sapiens, Trypanosoma brucei, Mycobacterium tuberculosis, Mycobacterium tuberculosis H37Rv [Wikner 1997, Bobst 2004, Veitch 2004, Golbik 2005, Lee 2008, Yurshev 2007, Asztalos 2007, Naula 2008, Sevostyanova 2008, Meshalkina 2011, Meshalkina 2010, Mitschke 2010, Stoffel 2011, Fullam 2012, Solovjeva 2012]
- D-xylulose 5-phosphate + D-ribose 5-phosphate -> sedoheptulose 7-phosphate + D-glyceraldehyde 3-phosphate (and acceptor substrates may be: D-glyceraldehyde 3-phosphate); Saccharomyces cerevisiae, Spinacia oleracea [Demuynck 1990]
- D-xylulose 5-phosphate + D-ribose 5-phosphate -> sedoheptulose 7-phosphate + D-glyceraldehyde 3-phosphate (in presence of Ca2+, the active centers of the enzyme are nonequivalent with respect to both ribose 5-phosphate and xylulose 5-phosphate binding); Saccharomyces cerevisiae [Sevostyanova 2009]
- D-xylulose 5-phosphate + D-ribose 5-phosphate -> sedoheptulose 7-phosphate + D-glyceraldehyde 3-phosphate (the active centers of the enzyme are nonequivalent with respect to ribose 5-phosphate binding. Under the conditions where only one out of the two active centers of transketolase is functional, their affinities for ribose 5-phosphate are identical. Nonequivalence becomes apparent when the substrate interacts with one of the two active centers. As a consequence, the affinity of the second active center for ribose 5-phosphate decreases); Saccharomyces cerevisiae [Yurshev 2007]

References:
[Racker 1961] Racker, E. Transketolase (1961), The Enzymes, 2nd Ed. (Boyer, P. D. , Lardy, H. , Myrbäck, K. , eds. ), 5, 397-406.
[Domagk 1965] Domagk, G.F.; Horecker, B.L. Fructose ane erythrose metabolism in Alcaligensis faecalis (1965), Arch. Biochem. Biophys., 109, 342-349.
[Horecker 1956] Horecker, B.L.; Smyrniotis, P.Z.; Hurwitz, J. The role of xylulose 5-phosphate in the transketolase reaction (1956), J. Biol. Chem., 223, 1009-1019.
[De La Haba 1955] De La Haba, G.; Leder, I.G.; Racker, E. Crystalline transketolase from bakers yeast: isolation and properties (1955), J. Biol. Chem., 214, 409-426.
[Klein 1977] Klein, H.; Brand, K. Purification and properties of transketolase from Candida utilis (1977), Hoppe-Seyler's Z. Physiol. Chem., 358, 1325-1337.
[Kochetov 1975] Kochetov, G.A.; Philippov, P.P.; Razjivin, A.P.; Tikhomirova, N.K. Kinetics of reconstruction of holo-transketolase (1975), FEBS Lett., 53, 211-212.
[Kochetov 1982a] Kochetov, G.A. Determination of transketolase activity via ferricyanide reduction (1982), Methods Enzymol., 89, 43-44.
[Egan 1981] Egan, R.M.; Sable, H.Z. Transketolase kinetics. The slow reconstitution of the holoenzyme is due to rate-limiting dimerization of the subunits (1981), J. Biol. Chem., 256, 4877-4883.
[Demuynck 1990] Demuynck, C.; Fisson, F.; Bennani-Baiti, I.; Samaki, H.; Mani, J.C. Immunoaffinity purification of transketolases from yeast and spnich leaves (1990), Agric. Biol. Chem., 54, 3073-3078.
[Murphy 1982] Murphy, D.J.; Walker, D.A. The properties from transketolase from photosynthetic tissue (1982), Planta, 155, 316-320.
[Kochetov 1982b] Kochetov, G.A. Transketolase from yeast, rat liver, and pig liver (1982), Methods Enzymol., 90, 209-223.
[Mocali 1989] Mocali, A.; Paoletti, F. Transketolase from human leukocytes. Isolation, properties and induction of polyclonal antibodies (1989), Eur. J. Biochem., 180, 213-219.
[Warnock 1982] Warnock, L.G.; Prudhomme, C.R. The isolation and preliminary characterization of apotransketolase from human erythrocytes (1982), Biochem. Biophys. Res. Commun., 106, 719-723.
[Paoletti 1986] Paoletti, F.; Aldinucci, D. Immunoaffinity purification of rat liver transketolase: evidence for multiple forms of the enzyme (1986), Arch. Biochem. Biophys., 245, 212-219.
[Paoletti 1983] Paoletti, F. Purification and properties of transketolase from fresh rat liver (1983), Arch. Biochem. Biophys., 222, 489-496.
[Schellenberg 1982] Schellenberg, G.D.; Wilson, N.M.; Copeland, B.R.; Furlong, C.E. Transketolase from human red blood cells (1982), Methods Enzymol., 90, 223-228.
[Masri 1988] Masri, S.W.; Ali, M.; Gubler, C.J. Isolation of transketolase from rabbit liver and comparison of some of its kinetic properties with transketolase from other sources (1988), Comp. Biochem. Physiol. B, 90, 167-172.
[Blass 1982] Blass, J.P.; Piacentini, S.; Boldizsar, E.; Baker, A. Kinetic studies of mouse brain transketolase (1982), J. Neurochem., 39, 729-733.
[Wikner 1997] Wikner, C.; Nilsson, U.; Meshalkina, L.; Udekwu, C.; Lindqvist, Y.; Schneider, G. Identification of catalytically important residues in yeast transketolase (1997), Biochemistry, 36, 15643-15649.
[Nilsson 1998] Nilsson, U.; Hecquet, L.; Gefflaut, T.; Guerard, C.; Schneider, G. Asp477 is a determinant of the enantioselectivity in yeast transketolase (1998), FEBS Lett., 424, 49-52.
[Sprenger 1995] Sprenger, G.A.; Schoerken, U.; Sprenger, G.; Sahm, H. Transketolase A of Escherichia coli K12. Purification and properties of the enzyme from recombinant strains (1995), Eur. J. Biochem., 230, 525-532.
[Gyamerah 1997] Gyamerah, M.; Willetts, A.J. Kinetics of overexpressed transketolase from Escherichia coli JM 107/pQR 700 (1997), Enzyme Microb. Technol., 20, 127-134.
[Schenk 1998] Schenk, G.; Duggleby, R.G.; Nixon, P.F. Properties and functions of the thiamin diphosphate dependent enzyme transketolase (1998), Int. J. Biochem. Cell Biol., 30, 1297-1318.
[Bobst 2004] Bobst, C.E.; Tabita, F.R. The role of cysteine 160 in thiamine diphosphate binding of the Calvin-Benson-Bassham cycle transketolase of Rhodobacter sphaeroides (2004), Arch. Biochem. Biophys., 426, 43-54.
[Veitch 2004] Veitch, N.J.; Maugeri, D.A.; Cazzulo, J.J.; Lindqvist, Y.; Barrett, M.P. Transketolase from Leishmania mexicana has a dual subcellular localization (2004), Biochem. J., 382, 759-767.
[Esakova 2004] Esakova, O.A.; Meshalkina, L.E.; Golbik, R.; Hubner, G.; Kochetov, G.A. Donor substrate regulation of transketolase (2004), Eur. J. Biochem., 271, 4189-4194.
[Golbik 2005] Golbik, R.; Meshalkina, L.E.; Sandalova, T.; Tittmann, K.; Fiedler, E.; Neef, H.; Konig, S.; Kluger, R.; Kochetov, G.A.; Schneider, G.; Hubner, G. Effect of coenzyme modification on the structural and catalytic properties of wild-type transketolase and of the variant E418A from Saccharomyces cerevisiae (2005), Febs J., 272, 1326-1342.
[Selivanov 2004] Selivanov, V.A.; Kovina, M.V.; Kochevova, N.V.; Meshalkina, L.E.; Kochetov, G.A. Kinetic study of the H103A mutant yeast transketolase (2004), FEBS Lett., 567, 270-274.
[Selivanov 2003] Selivanov, V.A.; Kovina, M.V.; Kochevova, N.V.; Meshalkina, L.E.; Kochetov, G.A. Studies of thiamin diphosphate binding to the yeast apotransketolase (2003), J. Mol. Catal. B, 26, 33-40.
[Smith 2006] Smith, M.E.; Kaulmann, U.; Ward, J.M.; Hailes, H.C. A colorimetric assay for screening transketolase activity (2006), Bioorg. Med. Chem., 14, 7062-7065.
[Sevestre 2006] Sevestre, A.; Charmantray, F.; Helaine, V.; Lasikova, A.; Hecquet, L. Synthesis of stereochemical probes for new fluorogenic assays for yeast transketolase variants (2006), Tetrahedron, 62, 3969-3976.
[Lee 2008] Lee, J.Y.; Cheong, D.E.; Kim, G.J. A novel assay system for the measurement of transketolase activity using xylulokinase from Saccharomyces cerevisiae (2008), Biotechnol. Lett., 30, 899-904.
[Voelker 2008] Voelker, H.U.; Hagemann, C.; Coy, J.; Wittig, R.; Sommer, S.; Stojic, J.; Haubitz, I.; Vince, G.H.; Kaemmerer, U.; Monoranu, C.M. Expression of transketolase-like 1 and activation of Akt in grade IV glioblastomas compared with grades II and III astrocytic gliomas (2008), Am. J. Clin. Pathol., 130, 50-57.
[Yurshev 2007] Yurshev, V.A.; Sevostyanova, I.A.; Solovjeva, O.N.; Zabrodskaya, S.V.; Kochetov, G.A. Nonequivalence of transketolase active centers with respect to acceptor substrate binding (2007), Biochem. Biophys. Res. Commun., 361, 1044-1047.
[Meshalkina 2008] Meshalkina, L.E.; Kochetov, G.A.; Brauer, J.; Huebner, G.; Tittmann, K.; Golbik, R. New evidence for cofactors amino group function in thiamin catalysis by transketolase (2008), Biochem. Biophys. Res. Commun., 366, 692-697.
[Asztalos 2007] Asztalos, P.; Parthier, C.; Golbik, R.; Kleinschmidt, M.; Huebner, G.; Weiss, M.S.; Friedemann, R.; Wille, G.; Tittmann, K. Strain and near attack conformers in enzymic thiamin catalysis: X-ray crystallographic snapshots of bacterial transketolase in covalent complex with donor ketoses xylulose 5-phosphate and fructose 6-phosphate, and in noncovalent complex with acceptor aldose ribose 5-phosphate (2007), Biochemistry, 46, 12037-12052.
[Ospanov 2007b] Ospanov, R.V.; Kochetov, G.A.; Kurganov, B.I. Influence of donor substrate on kinetic parameters of thiamine diphosphate binding to transketolase (2007), Biochemistry (Moscow), 72, 84-92.
[Zhang 2008] Zhang, S.; Yue, J.X.; Yang, J.H.; Cai, P.C.; Kong, W.J. Overexpression of transketolase protein TKTL1 is associated with occurrence and progression in nasopharyngeal carcinoma: a potential therapeutic target in nasopharyngeal carcinoma (2008), Cancer Biol. Ther., 7, 517-522.
[Chen 2007] Chen, B.H.; Baganz, F.; Woodley, J.M. Modelling and optimization of a transketolase-mediated carbon-carbon bond formation reaction (2007), Chem. Eng. Sci., 62, 3178-3184.
[Martinez-Torres 2007] Martinez-Torres, R.J.; Aucamp, J.P.; George, R.; Dalby, P.A. Structural stability of E. coli transketolase to urea denaturation (2007), Enzyme Microb. Technol., 41, 653-662.
[Naula 2008] Naula, C.; Alibu, V.P.; Brock, J.M.; Veitch, N.J.; Burchmore, R.J.; Barrett, M.P. A new erythrose 4-phosphate dehydrogenase coupled assay for transketolase (2008), J. Biochem. Biophys. Methods, 70, 1185-1187.
[Kohrenhagen 2008] Kohrenhagen, N.; Voelker, H.U.; Schmidt, M.; Kapp, M.; Krockenberger, M.; Frambach, T.; Dietl, J.; Kammerer, U. Expression of transketolase-like 1 (TKTL1) and p-Akt correlates with the progression of cervical neoplasia (2008), J. Obstet. Gynaecol. Res., 34, 293-300.
[Harinarayanan 2008] Harinarayanan, R.; Murphy, H.; Cashel, M. Synthetic growth phenotypes of Escherichia coli lacking ppGpp and transketolase A (tktA) are due to ppGpp-mediated transcriptional regulation of tktB (2008), Mol. Microbiol., 69, 882-894.
[Sevostyanova 2008] Sevostyanova, I.A.; Yurshev, V.A.; Solovjeva, O.N.; Zabrodskaya, S.V.; Kochetov, G.A. Effect of bivalent cations on the interaction of transketolase with its donor substrate (2008), Proteins, 71, 541-545.
[Smith 2008] Smith, M.; Hibbert, E.; Jones, A.; Dalby, P.; Hailesa, H. Enhancing and reversing the stereoselectivity of Escherichia coli transketolase via single-point mutations (2008), Adv. Synth. Catal., 350, 2631-2638.
[Sayar 2009a] Sayar, N.; Chen, B.; Lye, G.; Woodley, J. Modelling and simulation of a transketolase mediated reaction: Sensitivity analysis of kinetic parameters (2009), Biochem. Eng. J., 47, 1-9.
[Sayar 2009b] Sayar, N.; Chen, B.; Lye, G.; Woodley, J. Process modelling and simulation of a transketolase mediated reaction: Analysis of alternative modes of operation (2009), Biochem. Eng. J., 47, 10-18.
[Sevostyanova 2009] Sevostyanova, I.A.; Selivanov, V.A.; Yurshev, V.A.; Solovjeva, O.N.; Zabrodskaya, S.V.; Kochetov, G.A. Cooperative binding of substrates to transketolase from Saccharomyces cerevisiae (2009), Biochemistry (Moscow), 74, 789-792.
[Chen 2009] Chen, H.; Yue, J.; Yang, S.; Ding, H.; Zhao, R.; Zhang, S. Overexpression of transketolase-like gene 1 is associated with cell proliferation in uterine cervix cancer (2009), J. Exp. Clin. Cancer Res., 28, 43-55.
[Willige 2009] Willige, B.C.; Kutzer, M.; Tebartz, F.; Bartels, D. Subcellular localization and enzymatic properties of differentially expressed transketolase genes isolated from the desiccation tolerant resurrection plant Craterostigma plantagineum (2009), Planta, 229, 659-666.
[Horsham 2010] Horsham, M.; Saxby, H.; Blake, J.; Isaacs, N.W.; Mitchell, T.J.; Riboldi-Tunnicliffe, A. Expression, purification, crystallization and preliminary X-ray crystallographic data from TktA, a transketolase from the lactic acid bacterium Lactobacillus salivarius (2010), Acta Crystallogr. Sect. F, 66, 899-901.
[Meshalkina 2011] Meshalkina, L.E.; Solovjeva, O.N.; Kochetov, G.A. Interaction of transketolase from human tissues with substrates (2011), Biochemistry (Moscow), 76, 1061-1064.
[Meshalkina 2010] Meshalkina, L.E.; Solovjeva, O.N.; Khodak, Y.A.; Drutsa, V.L.; Kochetov, G.A. Isolation and properties of human transketolase (2010), Biochemistry (Moscow), 75, 873-880.
[Mitschke 2010] Mitschke, L.; Parthier, C.; Schroeder-Tittmann, K.; Coy, J.; Luedtke, S.; Tittmann, K. The crystal structure of human transketolase and new insights into its mode of action (2010), J. Biol. Chem., 285, 31559-31570.
[Stoffel 2011] Stoffel, S.A.; Alibu, V.P.; Hubert, J.; Ebikeme, C.; Portais, J.C.; Bringaud, F.; Schweingruber, M.E.; Barrett, M.P. Transketolase in Trypanosoma brucei (2011), Mol. Biochem. Parasitol., 179, 1-7.
[Fullam 2012] Fullam, E.; Pojer, F.; Bergfors, T.; Jones, T.; Cole, S. Structure and function of the transketolase from Mycobacterium tuberculosis and comparison with the human enzyme (2012), Open Biology, 2, 110026.
[Solovjeva 2012] Solovjeva, O.N.; Sevostyanova, I.A.; Yurshev, V.A.; Selivanov, V.A.; Kochetov, G.A. Effects of free Ca2+ on kinetic characteristics of holotransketolase (2012), Protein J., 31, 137-140.
[Lukacik 2015] Lukacik, P.; Lobley, C.M.; Bumann, M.; Arena de Souza, V.; Owens, R.J.; OToole, P.W.; Walsh, M.A. High-resolution structures of Lactobacillus salivarius transketolase in the presence and absence of thiamine pyrophosphate (2015), Acta Crystallogr. Sect. F, 71, 1327-1334.
[Abdoul-Zabar 2013] Abdoul-Zabar, J.; Sorel, I.; Helaine, V.; Charmantray, F.; Devamani, T.; Yi, D.; De Berardinis, V.; Louis, D.; Marliere, P.; Fessner, W.; Hecquet, L. Thermostable transketolase from Geobacillus stearothermophilus: Characterization and catalytic properties (2013), Adv. Synth. Catal., 355, 116-128.
[Abdoul Zabar 2015] Abdoul Zabar, J.; Lorilliere, M.; Yi, D.; Thangavelu, S.; Devamani, T.; Nauton, L.; Charmantray, F.; Helaine, V.; Fessner, W.; Hecquet, L. Engineering a thermostable transketolase for unnatural conversion of (2S)-hydroxyaldehydes (2015), Adv. Synth. Catal., 357, 1715-1720.
[Kochetov 2014] Kochetov, G.A.; Solovjeva, O.N. Structure and functioning mechanism of transketolase (2014), Biochim. Biophys. Acta, 1844, 1608-1618.
[Solovjeva 2016] Solovjeva, O.N.; Kovina, M.V.; Kochetov, G.A. Substrate inhibition of transketolase (2016), Biochim. Biophys. Acta, 1864, 280-282.
[Markert 2014] Markert, B.; Stolzenberger, J.; Brautaset, T.; Wendisch, V.F. Characterization of two transketolases encoded on the chromosome and the plasmid pBM19 of the facultative ribulose monophosphate cycle methylotroph Bacillus methanolicus (2014), BMC Microbiol., 14, 7.
[Yi 2015] Yi, D.; Saravanan, T.; Devamani, T.; Charmantray, F.; Hecquet, L.; Fessner, W.D. A thermostable transketolase evolved for aliphatic aldehyde acceptors (2015), Chem. Commun. (Camb.), 51, 480-483.
[Ali 2015] Ali, G.; Moreau, T.; Forano, C.; Mousty, C.; Prevot, V.; Charmantray, F.; Hecquet, L. Chiral polyol synthesis catalyzed by a thermostable transketolase immobilized on layered double hydroxides in ionic liquids (2015), ChemCatChem, 7, 3163-3170.
[Sheng 2013] Sheng, X.; Liu, Y.; Liu, C. Theoretical studies on the common catalytic mechanism of transketolase by using simplified models (2013), J. Mol. Graph. Model., 39, 23-28.
[Vimala 2016] Vimala, A.; Harinarayanan, R. Transketolase activity modulates glycerol-3-phosphate levels in Escherichia coli (2016), Mol. Microbiol., 100, 263-277.
[Khozaei 2015] Khozaei, M.; Fisk, S.; Lawson, T.; Gibon, Y.; Sulpice, R.; Stitt, M.; Lefebvre, S.C.; Raines, C.A. Overexpression of plastid transketolase in tobacco results in a thiamine auxotrophic phenotype (2015), Plant Cell, 27, 432-447.
[Bi 2013] Bi, H.; Wang, M.; Dong, X.; Ai, X. Cloning and expression analysis of transketolase gene in Cucumis sativus L. (2013), Plant Physiol. Biochem., 70, 512-521.
[Xu 2016] Xu, I.M.; Lai, R.K.; Lin, S.H.; Tse, A.P.; Chiu, D.K.; Koh, H.Y.; Law, C.T.; Wong, C.M.; Cai, Z.; Wong, C.C.; Ng, I.O. Transketolase counteracts oxidative stress to drive cancer development (2016), Proc. Natl. Acad. Sci. USA, 113, 725-734.
[Kalhori 2013] Kalhori, N.; Nulit, R.; Go, R. Cloning, expression and characterization of sugarcane (Saccharum officinarum L.) transketolase (2013), Protein J., 32, 551-559.
[Iwata 2017] Iwata, H.; Kobayashi, Y.; Mizushima, D.; Watanabe, T.; Ogihara, J.; Kasumi, T. Complementary function of two transketolase isoforms from Moniliella megachiliensis in relation to stress response (2017), AMB Express, 7, 45 .
[Pasquini 2017] Pasquini, M.; Fermani, S.; Tedesco, D.; Sciabolini, C.; Crozet, P.; Naldi, M.; Henri, J.; Vothknecht, U.; Bertucci, C.; Lemaire, S.D.; Zaffagnini, M.; Francia, F. Structural basis for the magnesium-dependent activation of transketolase from Chlamydomonas reinhardtii (2017), Biochim. Biophys. Acta, 1861, 2132-2145 .
[Solovjeva 2018] Solovjeva, O.N.; Kovina, M.V.; Zavialova, M.G.; Zgoda, V.G.; Shcherbinin, D.S.; Kochetov, G.A. New in the mechanism of one-substrate transketolase reaction (2018), Biosci. Rep., 40, BSR20180246 .
[Henriquez 2020] Henriquez, M.J.; Braun-Galleani, S.; Nesbeth, D.N. Whole cell biosynthetic activity of Komagataella phaffii (Pichia pastoris) GS115 strains engineered with transgenes encoding Chromobacterium violaceum omega-transaminase alone or combined with native transketolase (2020), Biotechnol. Prog., 36, e2893 .
[Shi 2019] Shi, J.; Wang, W.; Lin, Y.; Xu, K.; Xu, Y.; Ji, D.; Chen, C.; Xie, C. Insight into transketolase of Pyropia haitanensis under desiccation stress based on integrative analysis of omics and transformation (2019), BMC Plant Biol., 19, 475 .
[Zhou 2017] Zhou, C.; Saravanan, T.; Lorilliere, M.; Wei, D.; Charmantray, F.; Hecquet, L.; Fessner, W.D.; Yi, D. Second-generation engineering of a thermostable transketolase (TKGst) for aliphatic aldehyde acceptors with either improved or reversed stereoselectivity (2017), ChemBioChem, 18, 455-459 .
[Baierl 2018] Baierl, A.; Theorell, A.; Mackfeld, U.; Marquardt, P.; Hoffmann, F.; Moers, S.; Noeh, K.; Buchholz, P.; Pleiss, J.; Pohl, M. Towards a mechanistic understanding of factors controlling the stereoselectivity of transketolase (2018), ChemCatChem, 10, 2601-2611 .
[Prejano 2019] Prejano, M.; Medina, F.E.; Fernandes, P.A.; Russo, N.; Ramos, M.J.; Marino, T. The catalytic mechanism of human transketolase (2019), Chemphyschem, 20, 2881-2886 .
[Payongsri 2015] Payongsri, P.; Steadman, D.; Hailes, H.C.; Dalby, P.A. Second generation engineering of transketolase for polar aromatic aldehyde substrates (2015), Enzyme Microb. Technol., 71, 45-52 .
[Yu 2020] Yu, H.; Hernandez Lopez, R.I.; Steadman, D.; Mendez-Sanchez, D.; Higson, S.; Cazares-Koerner, A.; Sheppard, T.D.; Ward, J.M.; Hailes, H.C.; Dalby, P.A. Engineering transketolase to accept both unnatural donor and acceptor substrates and produce alpha-hydroxyketones (2020), FEBS J., 287, 1758-1776 .
[Subrizi 2016] Subrizi, F.; Cardenas-Fernandez, M.; Lye, G.; Ward, J.; Dalby, P.; Sheppard, T.; Hailes, H. Transketolase catalysed upgrading of L-arabinose The one-step stereoselective synthesis of L-gluco-heptulose (2016), Green Chem., 18, 3158-3165 .
[Saravanan 2017] Saravanan, T.; Reif, M.; Yi, D.; Lorilliere, M.; Charmantray, F.; Hecquet, L.; Fessner, W. Engineering a thermostable transketolase for arylated substrates (2017), Green Chem., 19, 481-489 .
[Klaus 2017] Klaus, A.; Pfirrmann, T.; Glomb, M.A. Transketolase A from E. coli significantly suppresses protein glycation by glycolaldehyde and glyoxal in vitro (2017), J. Agric. Food Chem., 65, 8196-8202 .
[Shaw 2018] Shaw, J.A.; Henard, C.A.; Liu, L.; Dieckman, L.M.; Vazquez-Torres, A.; Bourret, T.J. Salmonella enterica serovar Typhimurium has three transketolase enzymes contributing to the pentose phosphate pathway (2018), J. Biol. Chem., 293, 11271-11282 .
[Zhang 2016] Zhang, Q.; Linnemann, T.V.; Schreiber, L.; Bartels, D. The role of transketolase and octulose in the resurrection plant Craterostigma plantagineum (2016), J. Exp. Bot., 67, 3551-3559 .
[Huo 2018] Huo, J.; Zhao, B.; Zhang, Z.; Xing, J.; Zhang, J.; Dong, J.; Fan, Z. Structure-based discovery and synthesis of potential transketolase inhibitors (2018), Molecules, 23, 2116 .
[Mesquita 2015] Mesquita, A.; Tabara, L.C.; Martinez-Costa, O.; Santos-Rodrigo, N.; Vincent, O.; Escalante, R. Dissecting the function of Atg1 complex in Dictyostelium autophagy reveals a connection with the pentose phosphate pathway enzyme transketolase (2015), Open Biology, 5, 150088 .
[Bi 2019] Bi, H.; Li, F.; Wang, H.; Ai, X. Overexpression of transketolase gene promotes chilling tolerance by increasing the activities of photosynthetic enzymes, alleviating oxidative damage and stabilizing cell structure in Cucumis sativus L. (2019), Physiol. Plant., 167, 502-515 .
[Hsu 2016] Hsu, L.J.; Hsu, N.S.; Wang, Y.L.; Wu, C.J.; Li, T.L. Structural and biochemical interrogation on transketolase from Pichia stipitis for new functionality (2016), Protein Eng. Des. Sel., 29, 513-522 .
[Affaticati 2016] Affaticati, P.E.; Dai, S.B.; Payongsri, P.; Hailes, H.C.; Tittmann, K.; Dalby, P.A. Structural analysis of an evolved transketolase reveals divergent binding modes (2016), Sci. Rep., 6, 35716 .
[Zhao 2018] Zhao, B.; Huo, J.; Liu, N.; Zhang, J.; Dong, J. Transketolase is identified as a target of herbicidal substance alpha-terthienyl by proteomics (2018), Toxins, 10, 41 .
[Shcherbakova 2022] Shcherbakova, T.A.; Baldin, S.M.; Shumkov, M.S.; Gushchina, I.V.; Nilov, D.K.; Svedas, V.K. Isolation and biochemical characterization of recombinant transketolase from Mycobacterium tuberculosis (2022), Acta naturae, 14, 93-97.